Organism: Herpetosiphon aurantiacus (strain ATCC 23779 / DSM 785 / 114-95)

Member: Queuine tRNA-ribosyltransferase, gene tgt (Haur_0632), UniProt A9AW42, EC 2.4.2.29
  7-aminomethyl-7-carbaguanine + guanosine(34) in tRNA = 7-aminomethyl-7-carbaguanosine(34) in tRNA + guanine [RHEA:24104]
  Cofactors: Zn(2+)
  Function: Catalyzes the base-exchange of a guanine (G) residue with the queuine precursor 7-aminomethyl-7-deazaguanine (PreQ1) at position 34 (anticodon wobble position) in tRNAs with GU(N) anticodons (tRNA-Asp, -Asn, -His and -Tyr). Catalysis occurs through a double-displacement mechanism. The nucleophile active site attacks the C1' of nucleotide 34 to detach the guanine base from the RNA, forming a covalent enzyme-RNA intermediate. The proton acceptor active site deprotonates the incoming PreQ1, allowing a nucleophilic attack on the C1' of the ribose to form the product. After dissociation, two additional enzymatic reactions on the tRNA convert PreQ1 to queuine (Q), resulting in the hypermodified nucleoside queuosine (7-(((4,5-cis-dihydroxy-2-cyclopenten-1-yl)amino)methyl)-7-deazaguanosine).
  Evidence for the pathway: by sequence model

Pathway: tRNA-queuosine biosynthesis (trna modification) in Herpetosiphon aurantiacus (strain ATCC 23779 / DSM 785 / 114-95).
